ADAR: innate immunity interactions
Curated in InnateDB. Organism: Homo sapiens.

BMI1 physically associates with ADAR (physical association). coimmunoprecipitation, epithelial cell, prostate gland, PMID 24457600
EEB physically associates with ADAR (physical association). anti bait coimmunoprecipitation, epithelial cell, prostate gland, PMID 24457600
RNF2 (RING1B) physically associates with ADAR (physical association). anti bait coimmunoprecipitation, epithelial cell, prostate gland, PMID 24457600